Pathway figure: Multi-layered antioxidant defense network against ferroptosis
Paper: Ferroptosis in Human Diseases: Fundamental Roles and Emerging Therapeutic Perspectives. Ilaria Artusi, et al. Antioxidants (Basel). 2025 Dec;14(12). PMC12729498, F1
Candidate Homo sapiens genes, from OCR of the figure and alias matching: GCH1, GCLM, GCLC, GSS, GPX4, MBOAT1, MBOAT2, DHODH, LPO

Caption: The multi-layered antioxidant defense network against ferroptosis. Ferroptosis is a form of regulated cell death driven by iron-dependent LPO (pathways in red). The process is initiated when a hydroxyl radical (HO•) attacks a polyunsaturated fatty acid (PUFA) within a phospholipid (PLH), generating a lipid radical (PL•). This radical enters the propagation phase, reacting with O2 to form a lipid peroxyl radical (PLOO•). PLOO• subsequently attacks an adjacent PLH, creating a lipid hydroperoxide (PLOOH) and a new PL•. This cascade is amplified by ferrous iron Fe2+, which catalyzes the decomposition of PLOOH into highly reactive alkoxyl radical (PLO•). Cells employ a sophisticated, multi-layered defense system (pathways in blue) to counteract this process: the canonical pathway relies on GPx4/GSH, while the GPX4-independent axes are represented by FSP1/CoQ10, GCH1/BH4, DHODH and MBOATs. Created in BioRender. Smith, J. (2025). BioRender.com/c248457
